MAPK8IP3-AS1 (Homo sapiens): relations recorded in Comparative Toxicogenomics Database

MAPK8IP3-AS1 is affected by propofol [PMID 35238236].